ER stress response failure and cellular fate
The aftermath of the interplay between the endoplasmic reticulum stress response and redox signaling. Kashi Raj Bhattarai, et al. Exp Mol Med. 2021 Feb;53(2):151-167. PMC8080639, F3

During acute or short-term ER stress, the cell follows its natural adaptive pathway (as explained in Fig. ) to maintain cellular homeostasis. However, during prolonged ER stress or under certain conditions, such as aging or metabolic diseases (e.g., obesity or diabetes), the activated UPR sensors may not activate downstream signaling (here, we focus on IRE1 signaling). For example, failure of XBP1s to translocate to the nucleus to activate its target genes leads to decreased activation of XBP1s target genes, such as chaperones or ERAD. This diminished effect is called ER stress response failure, which may trigger apoptotic signaling rather than adaptive responses. Evidence of ER response failure in metabolic diseases suggests that the impaired interaction of XBP1s with the insulin receptor or the regulatory subunits of PI3K p85α and p85β blocks XBP1s translocation to the nucleus. Similarly, excessive reactive oxygen species and/or reactive nitrogen species-induced nitro-oxidative stress production induces sulfonation (SO3H) of IRE1 or SNO of IRE1α, which can decrease IRE1α ribonuclease activity, thereby inhibiting the production of XBP1s,,. This impaired signaling may disrupt the ER chaperones, ERAD, or their functions, which may negatively affect cell survival and trigger apoptosis, leading to the subsequent disease progression.
